Pathway: S-adenosyl-L-methionine biosynthesis
Organism: Nitrosomonas eutropha (strain DSM 101675 / C91 / Nm57)

Class: Amino-acid biosynthesis

Sub-pathway: S-adenosyl-L-methionine from L-methionine
Step 1 of 1: S-adenosylmethionine synthase, gene metK (Neut_1893), UniProt Q0AEV7, EC 2.5.1.6
  L-methionine + ATP + H2O = S-adenosyl-L-methionine + phosphate + diphosphate [RHEA:21080]
  Cofactors: Mg(2+), K(+)
  Location: Cytoplasm
  Function: Catalyzes the formation of S-adenosylmethionine (AdoMet) from methionine and ATP. The overall synthetic reaction is composed of two sequential steps, AdoMet formation and the subsequent tripolyphosphate hydrolysis which occurs prior to release of AdoMet from the enzyme.
  Evidence for the pathway: by sequence model
